D-ribose degradation in Halalkalibacterium halodurans (strain ATCC BAA-125 / DSM 18197 / FERM 7344 / JCM 9153 / C-125) (Bacillus halodurans)

Class: Carbohydrate metabolism

Sub-pathway: D-ribose 5-phosphate from beta-D-ribopyranose
Step 1 of 2: D-ribose pyranase, gene rbsD (BH3729), UniProt Q9K6K0, EC 5.4.99.62
  beta-D-ribopyranose = beta-D-ribofuranose [RHEA:25432]
  Location: Cytoplasm
  Function: Catalyzes the interconversion of beta-pyran and beta-furan forms of D-ribose.
  Evidence for the pathway: by sequence model
Step 2 of 2: Ribokinase, gene rbsK (BH3728), UniProt Q9K6K1, EC 2.7.1.15
  D-ribose + ATP = D-ribose 5-phosphate + ADP + H(+) [RHEA:13697]
  Cofactors: Mg(2+)
  Regulation: Activated by a monovalent cation that binds near, but not in, the active site. The most likely occupant of the site in vivo is potassium. Ion binding induces a conformational change that may alter substrate affinity.
  Location: Cytoplasm
  Function: Catalyzes the phosphorylation of ribose at O-5 in a reaction requiring ATP and magnesium. The resulting D-ribose-5-phosphate can then be used either for sythesis of nucleotides, histidine, and tryptophan, or as a component of the pentose phosphate pathway.
  Evidence for the pathway: by sequence model
